A drug

Properties:
Formula: C18H14Cl4N2O
Exact mass: 413.9860
Mol weight: 416.12

Efficacy:
Antifungal, Ergosterol biosynthesis inhibitor

Diseases:
Oropharyngeal candidiasis

Targets:
sterol 14alpha-demethylase

Pathways of the targets:
Steroid biosynthesis (ko00100)

Interactions:
CYP inhibition: CYP2C9, CYP3A

Class:
Antifungal
DG01883  Imidazole antifungal
Metabolizing enzyme inhibitor
DG01643  CYP2C9 inhibitor
DG02852  CYP3A/CYP3A4 inhibitor

This drug is Miconazole (JP19/USP/INN).
KEGG drug D00416
Also called: Monistat (TN); Oravig (TN)

Classification:
Anatomical Therapeutic Chemical (ATC) classification > A ALIMENTARY TRACT AND METABOLISM > A01 STOMATOLOGICAL PREPARATIONS > A01A STOMATOLOGICAL PREPARATIONS > A01AB Antiinfectives and antiseptics for local oral treatment > A01AB09 Miconazole
Anatomical Therapeutic Chemical (ATC) classification > A ALIMENTARY TRACT AND METABOLISM > A07 ANTIDIARRHEALS, INTESTINAL ANTIINFLAMMATORY/ANTIINFECTIVE AGENTS > A07A INTESTINAL ANTIINFECTIVES > A07AC Imidazole derivatives > A07AC01 Miconazole
Anatomical Therapeutic Chemical (ATC) classification > D DERMATOLOGICALS > D01 ANTIFUNGALS FOR DERMATOLOGICAL USE > D01A ANTIFUNGALS FOR TOPICAL USE > D01AC Imidazole and triazole derivatives > D01AC02 Miconazole
Anatomical Therapeutic Chemical (ATC) classification > G GENITO URINARY SYSTEM AND SEX HORMONES > G01 GYNECOLOGICAL ANTIINFECTIVES AND ANTISEPTICS > G01A ANTIINFECTIVES AND ANTISEPTICS, EXCL. COMBINATIONS WITH CORTICOSTEROIDS > G01AF Imidazole derivatives > G01AF04 Miconazole
Anatomical Therapeutic Chemical (ATC) classification > J ANTIINFECTIVES FOR SYSTEMIC USE > J02 ANTIMYCOTICS FOR SYSTEMIC USE > J02A ANTIMYCOTICS FOR SYSTEMIC USE > J02AB Imidazole derivatives > J02AB01 Miconazole
Anatomical Therapeutic Chemical (ATC) classification > S SENSORY ORGANS > S02 OTOLOGICALS > S02A ANTIINFECTIVES > S02AA Antiinfectives > S02AA13 Miconazole
USP drug classification > Antifungals > Miconazole
USP drug classification > Dermatological Agents > Topical Anti-infectives > Antifungals, Dermatological > Miconazole
Therapeutic category of drugs in Japan > 6  Agents against pathologic organisms and parasites > 62  Chemotherapeutics > 629  Miscellaneous > 6290  Miscellaneous
Risk category of Japanese OTC drugs > First-class OTC drugs > Inorganic and organic chemicals > Miconazole
Risk category of Japanese OTC drugs > Second-class OTC drugs > Inorganic and organic chemicals > Miconazole
Drug groups > Antifungal > DG01883  Imidazole antifungal > DG00004  Miconazole
Drug groups > Metabolizing enzyme inhibitor > DG01643  CYP2C9 inhibitor > DG00004  Miconazole
Drug groups > Metabolizing enzyme inhibitor > DG02852  CYP3A/CYP3A4 inhibitor > DG00004  Miconazole
Drug classes > Antifungal > DG01883  Imidazole antifungal
Antimicrobials > Antifungals > Ergosterol biosynthesis inhibitor > Imidazole
Drugs listed in the Japanese Pharmacopoeia > Chemicals
Drug metabolizing enzymes and transporters [br08309.html] > Drug metabolizing enzymes

Comment:
Imidazole derivative
Therapeutic category: 6290
ATC code: A01AB09 A07AC01 D01AC02 G01AF04 J02AB01 S02AA13
Chemical structure group: DG00004
Product (DG00004): D00416<JP/US> D00882<JP/US>

Cross-references:
CAS: 22916-47-8
PubChem: 7847482
ChEBI: 6923
LigandBox: D00416
J-GLOBAL: J11.471E
